Organism: Homo sapiens

Regulation collected from pathway and interaction resources:
- EIF6 (Eukaryotic translation initiation factor 6) activates [this gene product] [SPIKE, Wang; PMID 17353931]
- Signalling regulators without a cited paper, each activates [this gene product]: EIF5B [Wang]
- E2F4 (Transcription factor E2F4) regulates transcription of [this gene product] [HTRIdb; PMID 17531812]
- Binding partners, no direction known: RPL19 [HINT, Wang; PMID 25901680, 27665925, 29143818, 31080011, 31160784, 32268098, 32601485, 32669547, 32680882, 32687489, 33009412, 33479117, 35271311, 35674491, 36259929, 36909531, 37020024, 37410842, 37491604, 37992713, 38227611, 38383785, 38383789]; RPL30 [HINT, Wang; PMID 23636399, 25901680, 25957688, 27665925, 29143818, 31080011, 31160784, 32268098, 32601485, 32669547, 32680882, 32687489, 33009412, 33479117, 35674491, 36259929, 36909531, 37020024, 37410842, 37491604, 37992713, 38227611, 38383785, 38383789]; RPL37 [HINT, Wang; PMID 25957688, 31160784, 37410842]; RPL39 [HINT, Wang; PMID 23636399, 25901680, 25957688, 27665925, 29143818, 31080011, 31160784, 32268098, 32601485, 32669547, 32680882, 32687489, 33009412, 33479117, 35674491, 36259929, 36909531, 37020024, 37410842, 37491604, 37992713, 38227611, 38383785, 38383789]; RPL8 [HINT, Wang; PMID 23636399, 25901680, 25957688, 27665925, 29143818, 31080011, 31160784, 32268098, 32669547, 32680882, 33009412, 35674491, 37410842, 37491604, 37992713, 38227611, 38383785]

Intercellular roles and location: ecm, intracellular

Target: RPL34
Identifier: P49207
Protein name: Large ribosomal subunit protein eL34